RHEA:29339: (S)-malate(in) + 2 H(+)(in) = (S)-malate(out) + 2 H(+)(out)

Left side:
- (S)-malate [(S)-malate(2−)] (inside): CHEBI:15589; formula C4H4O5, charge -2; SMILES O=C([O-])C[C@H](O)C(=O)[O-]
- 2 x H(+) [hydron] (inside): CHEBI:15378; formula H, charge 1; SMILES [H+]
Right side:
- (S)-malate [(S)-malate(2−)] (outside): CHEBI:15589; formula C4H4O5, charge -2; SMILES O=C([O-])C[C@H](O)C(=O)[O-]
- 2 x H(+) [hydron] (outside): CHEBI:15378; formula H, charge 1; SMILES [H+]
Reaction SMILES (left to right): O=C([O-])C[C@H](O)C(=O)[O-].[H+].[H+]>>O=C([O-])C[C@H](O)C(=O)[O-].[H+].[H+]
Status: approved, transport across a membrane, chemically balanced.
Gene Ontology function: GO:0015366 malate:proton symporter activity
Cross-references: EcoCyc TRANS-RXN-121A; MetaCyc TRANS-RXN-121A

Enzymes curated in Swiss-Prot (1 proteins, 1 organisms):
- Bacillus subtilis (strain 168): cimH, Citrate/malate-proton symporter (P94363; physiological direction right-to-left; experimental; PMID:11566984)

Literature: PMID:17088549
